Pathway figure: mTORC1 stimulates SAM synthesis
Paper: mTORC1 stimulates cell growth through SAM synthesis and m6A mRNA-dependent control of protein synthesis. Elodie Villa, et al. Mol Cell. ;81(10):2076-2093.e9. PMC8141029, F1
Possible Homo sapiens genes, matched automatically to the figure's text: INS, MAT2A, IMPACT, TSC2, HLA-DRB1, MAX
Possible Mus musculus genes, matched automatically to the figure's text: oh, Mat2a, Impact, Tsc2, thf, Max

Caption: (A) Immunoblots of HeLa cells grown in the absence of serum and treated for 24 hours with insulin (500 nM) in the presence of vehicle (DMSO) or rapamycin (20 nM).(B, C) Steady-state metabolite profiles of wild-type HeLa cells grown in the absence of serum and treated with vehicle, insulin (500 nM, 24 hours) or rapamycin (20 nM, 24 hours). Intracellular metabolites from three independent samples per condition were profiled by LC-MS/MS, and those significantly increased in insulin-treated cells compared to vehicle cells (B) or decreased with rapamycin-treated cells (C) are shown as row-normalized heat maps ranked according to p-value.(D) Pathway Impact analysis of steady-state metabolite profiling presented in (B, C).(E) Corresponding immunoblots and normalized peak area of methionine cycle intermediates measured by LC-MS/MS in serum-starved wild-type or ΔTSC2 HeLa cells treated with vehicle (DMSO) or rapamycin (20 nM, 15 hours).(F) Indicated metabolites measured as in (E), but ΔTSC2 HeLa cells were transfected with siRNAs targeting RAPTOR or nontargeting controls (siCtl) for 48 hours prior to metabolite extraction.(G) Schematic of carbon flow from the methionine backbone into the methionine cycle.(H-J) Normalized peak areas of 13C-labeled metabolites measured by targeted LC-MS/MS from wild-type or ΔTSC2 HeLa cells (H) or cancer cell lines (I, J) grown in the absence of serum and treated with vehicle (DMSO) or rapamycin (20 nM) for 24 hours and labeled with 13C5-methionine (200 μM) for 90 min in methionine-free media. M+n: Mass of the metabolite+n, where n represents the number of heavy carbons (13C)). Each isotopologue (M+n) reflects the newly synthesized metabolite generated from the metabolization of the tracer or metabolite derived from the tracer.(E, F, H-J) The data are presented as the mean ± SD of biological triplicates and are representative of two independent experiments. *P < 0.05 for multiple comparisons calculated using one-way ANOVA with Tukey’s HSD test (E, H) and two-tailed Student’s t-test for pairwise comparisons (F, I, J).
